Organism: Pseudomonas aeruginosa PAO1
General function: Involved in catalytic activity
Specific function: Condenses 4-methyl-5-(beta-hydroxyethyl)thiazole monophosphate (THZ-P) and 2-methyl-4-amino-5-hydroxymethyl pyrimidine pyrophosphate (HMP-PP) to form thiamine monophosphate (TMP)

Metabolites:
2-((2R,5Z)-2-Carboxy-4-methylthiazol-5(2H)-ylidene)ethyl phosphate; 2-Methyl-4-amino-5-hydroxymethylpyrimidine diphosphate; 4-Methyl-5-(2-phosphoethyl)-thiazole; Carbon dioxide; Hydrogen ion; Pyrophosphate; Thiamine monophosphate

Gene Ontology:
Function: catalytic activity; thiamin-phosphate diphosphorylase activity; transferase activity; transferase activity, transferring alkyl or aryl (other than methyl) groups
Process: cellular aromatic compound metabolic process; cellular metabolic process; metabolic process; thiamin and derivative metabolic process; thiamin biosynthetic process; thiamin metabolic process

Protein: Thiamine-phosphate pyrophosphorylase (thiE, PA3976); also called TMP pyrophosphorylase, TMP-PPase, Thiamine-phosphate synthase